MNXR202583: reaction in the MetaNetX namespace

Reaction: 4-phenylbutan-2-amine + NAD(+) + H2O = NADH + 4-phenylbutan-2-one + H(+) + NH4(+)
Mass and charge balanced.
Compounds:
- 4-phenylbutan-2-amine (MNXM101989; chebi:195508), C10H16N, charge 1, SMILES CC([NH3+])CCC1=CC=CC=C1
- NAD(+) (MNXM8; chebi:57540), C21H26N7O14P2, charge -1, SMILES NC(=O)C1=CC=C[N+]([C@@H]2O[C@H](COP(=O)([O-])OP(=O)([O-])OC[C@H]3O[C@@H](N4C=NC5=C4N=CN=C5N)[C@H](O)[C@@H]3O)[C@@H](O)[C@H]2O)=C1
- H2O (WATER; mnx:WATER), H2O, charge 0, SMILES [H]O[H]
- NADH (MNXM10; chebi:57945), C21H27N7O14P2, charge -2, SMILES NC(=O)C1=CN([C@@H]2O[C@H](COP(=O)([O-])OP(=O)([O-])OC[C@H]3O[C@@H](N4C=NC5=C4N=CN=C5N)[C@H](O)[C@@H]3O)[C@@H](O)[C@H]2O)C=CC1
- 4-phenylbutan-2-one (MNXM163762; chebi:195507), C10H12O, charge 0, SMILES CC(=O)CCC1=CC=CC=C1
- H(+) (MNXM1; mnx:PROTON), H, charge 1, SMILES [H+]
- NH4(+) (MNXM729302; chebi:28938), H4N, charge 1, SMILES [H][N+]([H])([H])[H]

The same reaction in each source database:
- Rhea 77047: 4-phenylbutan-2-amine + NAD(+) + H2O = 4-phenylbutan-2-one + NH4(+) + NADH + H(+)
